RHEA:74059: beta-alanine(out) + L-alanine(in) = beta-alanine(in) + L-alanine(out)

Left side:
- beta-alanine [β-alanine zwitterion] (outside): CHEBI:57966; formula C3H7NO2, charge 0; SMILES [NH3+]CCC(=O)[O-]
- L-alanine [L-alanine zwitterion] (inside): CHEBI:57972; formula C3H7NO2, charge 0; SMILES C[C@H]([NH3+])C(=O)[O-]
Right side:
- beta-alanine [β-alanine zwitterion] (inside): CHEBI:57966; formula C3H7NO2, charge 0; SMILES [NH3+]CCC(=O)[O-]
- L-alanine [L-alanine zwitterion] (outside): CHEBI:57972; formula C3H7NO2, charge 0; SMILES C[C@H]([NH3+])C(=O)[O-]
Reaction SMILES (left to right): [NH3+]CCC(=O)[O-].C[C@H]([NH3+])C(=O)[O-]>>[NH3+]CCC(=O)[O-].C[C@H]([NH3+])C(=O)[O-]
Status: approved, transport across a membrane, chemically balanced.

Enzymes curated in Swiss-Prot (3 proteins, 3 organisms):
- Mus musculus (Mouse): Slc7a10, Asc-type amino acid transporter 1 (P63115; experimental; PMID:10734121)
- Homo sapiens (Human): SLC7A10, Asc-type amino acid transporter 1 (Q9NS82; by similarity)
- Rattus norvegicus (Rat): Slc7a10, Asc-type amino acid transporter 1 (P63116; by similarity)

Literature: PMID:10734121
